indoxyl sulfate(1-) (Homo sapiens): relations recorded in HumanCyc
These relations were computed from reaction records, so a cited paper may support only one of the underlying steps.

indoxyl sulfate(1-) is produced from 3'-phosphonato-5'-adenylyl sulfate(4-); indoxyl.